Compound: 3beta,17-Dihydroxy-5alpha-pregnane-11,20-dione 3-acetate
KEGG compound C15404

## Properties
  Formula: C23H34O5
  Exact mass: 390.2406
  Mol weight: 390.51

## Cross-references
  PubChem: 17396401
  ChEBI: 79905
  J-GLOBAL: J2.794.375F
